Organism: Homo sapiens
Category: Metabolite Pathway / Metabolic

Description
Bicalutamide is a drug that is not metabolized by the human body as determined by current research and biotransformer analysis. Bicalutamide passes through the liver and is then excreted from the body mainly through the kidney.

Proteins
Solute carrier organic anion transporter family member 1B1 (SLCO1B1, Q9Y6L6)

Compounds and other labels in the diagram
Bicalutamide; Liver

References
PMID 29126136, PMID 10358072, PMID 10601278, PMID 10644574

Pathway: Bicalutamide Drug Metabolism (SMP0130821, PW132489)